MNXR206521: reaction in the MetaNetX namespace

Reaction: acetyl-CoA (MNXM1104266) + cis,cis-palmito-7,10-dienoyl-CoA (MNXM1560304) = 3-oxo-(9Z,12Z)-octadecadienoyl-CoA (MNXM149530) + CoA (MNXM727276)
Mass and charge balanced.
Compounds:
- acetyl-CoA (MNXM1104266; chebi:57288), C23H34N7O17P3S, charge -4, SMILES CC(=O)SCCNC(=O)CCNC(=O)[C@H](O)C(C)(C)COP(=O)([O-])OP(=O)([O-])OC[C@H]1O[C@@H](N2C=NC3=C2N=CN=C3N)[C@H](O)[C@@H]1OP(=O)([O-])[O-]
- cis,cis-palmito-7,10-dienoyl-CoA (MNXM1560304; vmhM:CE0849), C37H58N7O17P3S, charge -4, SMILES CCCCC/C=C/C/C=C/CCCCCC(=O)SCCN=C([O-])CCN=C([O-])[C@@H](O)C(C)(C)COP(=O)(O)OP(=O)(O)OC[C@@H]1O[C@H](N2C=NC3=C(N)N=CN=C32)[C@@H](O)[C@H]1OP(=O)([O-])[O-]
- 3-oxo-(9Z,12Z)-octadecadienoyl-CoA (MNXM149530; chebi:74013), C39H60N7O18P3S, charge -4, SMILES CCCCC/C=C\C/C=C\CCCCCC(=O)CC(=O)SCCNC(=O)CCNC(=O)[C@H](O)C(C)(C)COP(=O)([O-])OP(=O)([O-])OC[C@H]1O[C@@H](N2C=NC3=C2N=CN=C3N)[C@H](O)[C@@H]1OP(=O)([O-])[O-]
- CoA (MNXM727276; chebi:57287), C21H32N7O16P3S, charge -4, SMILES CC(C)(COP(=O)([O-])OP(=O)([O-])OC[C@H]1O[C@@H](N2C=NC3=C2N=CN=C3N)[C@H](O)[C@@H]1OP(=O)([O-])[O-])[C@@H](O)C(=O)NCCC(=O)NCCS

The same reaction in each source database:
- VMH RE1531M: Coenzyme A + 3-oxolinoleoyl-CoA => Acetyl-CoA + cis,cis-palmito-7,10-dienoyl-CoA
- VMH RE1531X: Coenzyme A + 3-oxolinoleoyl-CoA => Acetyl-CoA + cis,cis-palmito-7,10-dienoyl-CoA
